Organism: Homo sapiens

Ligands in cell-cell communication lists:
- ITGB2 (Integrin beta-2): listed by CellChatDB (via LIANA), ConnectomeDB2025, HPMR (via LIANA), NicheNet v1, NicheNet v2; most lists have ligand and receptor the other way round; PMID 1980124
- ITGAL+ITGB2: listed by Baccin 2019 (via LIANA), CellPhoneDB (via LIANA), ICELLNET (via LIANA), OmniPath ligrecextra; PMID 12808052
- ITGAL (Integrin alpha-L): listed by HPMR (via LIANA), NicheNet v1, NicheNet v2; most lists have ligand and receptor the other way round
- AREG (Amphiregulin): listed by CellPhoneDB (via LIANA), NicheNet v1; predicted
- ITGAM (Integrin alpha-M): listed by NicheNet v1, NicheNet v2; most lists have ligand and receptor the other way round
- ITGAM+ITGB2: listed by CellPhoneDB (via LIANA), OmniPath ligrecextra; most lists have ligand and receptor the other way round
- ITGAX+ITGB2: listed by CellPhoneDB (via LIANA), OmniPath ligrecextra; most lists have ligand and receptor the other way round
- SPN (Leukosialin): listed by CellPhoneDB (via LIANA), OmniPath ligrecextra; most lists have ligand and receptor the other way round; PMID 1683685
- CD209 (CD209 antigen): listed by OmniPath ligrecextra
- CLEC4M (C-type lectin domain family 4 member M): listed by OmniPath ligrecextra
- ITGAD+ITGB2: listed by Baccin 2019 (via LIANA)
- MET (Hepatocyte growth factor receptor): listed by Cellinker (via LIANA)
- MUC1 (Mucin-1): listed by ConnectomeDB2025; PMID 22866263
- RPS19 (Small ribosomal subunit protein eS19): listed by NicheNet v1; predicted
- SELP (P-selectin): listed by ConnectomeDB2025; PMID 14507735

Receptor: ICAM1
Protein name: Intercellular adhesion molecule 1